Curated chemical-gene interactions, Comparative Toxicogenomics Database
Organism: Rattus norvegicus

Effects on cell and tissue processes:
- the compound results in increased positive regulation of cell death, in Pituitary Gland, Cell Line, Tumor (PMID 31566444)

Compound: tetraglycidyl-4,4'-methylene dianiline (MeSH C042840)
